# Complex IV

Organism: Homo sapiens
Source: MitoCarta3.0 (Rath et al. 2021, PMID:33174596)

CIV subunits (21):
COX5B, MT-CO2, COX6A1, COX7C, COX7A2, COX7A1, COX6B2, COXFA4, COX7A2L, COX8C, MT-CO1, COX6A2, COX7B2, COX6C, COX4I2, MT-CO3, COX6B1, COX8A, COX4I1, COX5A, COX7B

CIV assembly factors (30):
- CEP89 (centrosomal protein 89)
- CMC1 (C-X9-C motif containing 1)
- CMC2 (C-X9-C motif containing 2)
- COA1 (cytochrome c oxidase assembly factor 1)
- COA3 (cytochrome c oxidase assembly factor 3)
- COA4 (cytochrome c oxidase assembly factor 4 homolog)
- COA5 (cytochrome c oxidase assembly factor 5)
- COA6 (cytochrome c oxidase assembly factor 6)
- COA7 (cytochrome c oxidase assembly factor 7)
- COA8 (cytochrome c oxidase assembly factor 8)
- COX10 (cytochrome c oxidase assembly factor heme A:farnesyltransferase COX10)
- COX11 (cytochrome c oxidase copper chaperone COX11)
- COX14 (cytochrome c oxidase assembly factor COX14)
- COX15 (cytochrome c oxidase assembly factor COX15)
- COX16 (cytochrome c oxidase assembly factor COX16)
- COX17 (cytochrome c oxidase copper chaperone COX17)
- COX18 (cytochrome c oxidase assembly factor COX18)
- COX19 (cytochrome c oxidase assembly factor COX19)
- COX20 (cytochrome c oxidase assembly factor COX20)
- HIGD1A (HIG1 hypoxia inducible domain family member 1A)
- PET100 (PET100 cytochrome c oxidase chaperone)
- PET117 (PET117 cytochrome c oxidase chaperone)
- PNKD (PNKD metallo-beta-lactamase domain containing)
- SCO1 (synthesis of cytochrome C oxidase 1)
- SCO2 (synthesis of cytochrome C oxidase 2)
- SMIM20 (small integral membrane protein 20)
- SURF1 (SURF1 cytochrome c oxidase assembly factor)
- TACO1 (translational activator of cytochrome c oxidase I)
- TIMM21 (translocase of inner mitochondrial membrane 21)
- TMEM177 (transmembrane protein 177)

Parent terms: is a OXPHOS
Child terms with annotated genes: CIV subunits (21); CIV assembly factors (30)
